3-(2-(4-(3-chloro-2-methylphenyl)1-piperazinyl)ethyl)5,6-dimethoxy-1-(4-imidazolylmethyl)-1H-indazol dihydrochloride 3.5 hydrate
Rattus norvegicus, Comparative Toxicogenomics Database, MeSH C109602

3-(2-(4-(3-chloro-2-methylphenyl)1-piperazinyl)ethyl)5,6-dimethoxy-1-(4-imidazolylmethyl)-1H-indazol dihydrochloride 3.5 hydrate results in decreased activity of protein:
- Nos1 (PMID 17098364)
- Nos3 (PMID 16987238)

3-(2-(4-(3-chloro-2-methylphenyl)1-piperazinyl)ethyl)5,6-dimethoxy-1-(4-imidazolylmethyl)-1H-indazol dihydrochloride 3.5 hydrate results in decreased cleavage of protein:
- Parp1 (PMID 16987238)
